Drug: Cypermethrin (BAN)
KEGG drug D07763
Also called: Zetagard (TN)

Properties:
Formula: C22H19Cl2NO3
Exact mass: 415.0742
Mol weight: 416.29

Efficacy:
Insecticide, Pediculicide, Sodium channel modulator

Targets:
voltage-gated sodium channel

Classification:
Anatomical Therapeutic Chemical (ATC) classification > P ANTIPARASITIC PRODUCTS, INSECTICIDES AND REPELLENTS > P03 ECTOPARASITICIDES, INCL. SCABICIDES, INSECTICIDES AND REPELLENTS > P03B INSECTICIDES AND REPELLENTS > P03BA Pyrethrines > P03BA02 Cypermethrin

Comment:
Pyrethroid (pyrethrin derivative), Type II
Same as: C10984
ATC code: P03BA02

Cross-references:
CAS: 52315-07-8
PubChem: 51092055
ChEBI: 4042
LigandBox: D07763
J-GLOBAL: J9.674A
